Pathway figure: FoxO role in the regulation of oxidative stress is evolutionarily conserved
Paper: Oxidative Stress in the Regulation of Normal and Neoplastic Hematopoiesis. Saghi Ghaffari. Antioxid Redox Signal. 2008 Nov;10(11):1923-1940. PMC2932538, F3
Possible Caenorhabditis elegans genes, matched automatically to the figure's text: daf-2, age-1, daf-16

Caption: FoxO role in the regulation of oxidative stress is evolutionarily conserved. FoxO are the mammalian homologues of DAF-16 in Caenorhabditis elegans. These transcription factors are regulated by the highly conserved IGF-1 (Insulin)/PI3-kinase/AKT signaling pathway that suppress the activity of FoxO. Activation of DAF-16 enhances the worm's life span in part through resistance to oxidative stress. In mammals, active FoxO plays key roles in the regulation of transcription of several antioxidant enzymes, as well as the cell cycle, DNA repair, apoptosis, and cell-differentiation proteins.
